MNXR194747: reaction in the MetaNetX namespace

Reaction: Fructosemethionine + ATP = Fructosemethionine 6-phosphate + ADP
Not balanced or not checked.
Compounds:
- Fructosemethionine (MNXM1133006; sabiorkM:31408), C11H21NO7S, charge 0, SMILES CSCC[C@H](NC1(CO)O[C@H](CO)[C@@H](O)[C@@H]1O)C(=O)O
- ATP (MNXM3; chebi:30616), C10H12N5O13P3, charge -4, SMILES NC1=NC=NC2=C1N=CN2[C@@H]1O[C@H](COP(=O)([O-])OP(=O)([O-])OP(=O)([O-])[O-])[C@@H](O)[C@H]1O
- Fructosemethionine 6-phosphate (MNXM1137181; sabiorkM:31407)
- ADP (MNXM40333; chebi:456216), C10H12N5O10P2, charge -3, SMILES NC1=NC=NC2=C1N=CN2[C@@H]1O[C@H](COP(=O)([O-])OP(=O)([O-])[O-])[C@@H](O)[C@H]1O
EC numbers: 2.7.1

The same reaction in each source database:
- SABIO-RK 15281: ATP + Fructosemethionine = ADP + Fructosemethionine 6-phosphate
